Organism: Arabidopsis thaliana
Source: AraCyc PMN 17

Reaction steps:
1. a (2R,3S,4S)-leucoanthocyanidin + 2-oxoglutarate + dioxygen => a (4S)-2,3-dehydroflavan-3,4-diol + succinate + CO2 + H2O (EC 1.14.20.4)
   no enzyme is linked to this step in the database
2. a (4S)-2,3-dehydroflavan-3,4-diol + H+ => an anthocyanidin with a 3-hydroxy group + H2O (spontaneous)
3. an anthocyanidin with a 3-hydroxy group + 2 NAD(P)H + H+ => a (2R,3R)-flavan-3-ol + 2 NAD(P)+ (EC 1.3.1.77)
   enzyme: anthocyanidin reductase, encoded by AT1G61720; evidence: PMID 12376625, 12532018
4. a (2R,3R)-flavan-3-ol + UDP-α-D-glucose => a (2R,3R)-flavan-3-ol-3'-O-glucoside + UDP + H+ (EC 2.4.1)
   no enzyme is linked to this step in the database
5. a (2R,3R)-flavan-3-ol-3'-O-glucoside + a (2R,3S)-flavan-3-ol-3'-O-glucoside + dioxygen => a proanthocyanidin + 2 H2O + 2 β-D-glucopyranose
   no enzyme is linked to this step in the database
6. a (2R,3S,4S)-leucoanthocyanidin + NADPH + H+ => a (2R,3S)-flavan-3-ol + NADP+ + H2O (EC 1.17.1.3)
   no enzyme is linked to this step in the database
7. a (2R,3S)-flavan-3-ol + UDP-α-D-glucose => a (2R,3S)-flavan-3-ol-3'-O-glucoside + UDP + H+ (EC 2.4.1)
   no enzyme is linked to this step in the database

Genes (7): BAN, LDOX, AT4G16330, AT5G05600, AT3G11180, AT2G38240, AT4G22870

This is the pathway proanthocyanidins biosynthesis from flavanols

Identifier: PWY-641
Pathway class: Proanthocyanidin Biosynthesis
Linked pathways: an anthocyanidin -> anthocyanin biosynthesis; (2R,3S,4S)-leucocyanidin -> leucopelargonidin and leucocyanidin biosynthesis; (2R,3S,4S)-leucopelargonidin -> leucopelargonidin and leucocyanidin biosynthesis
References: PMID 12376625, 12368498, 11549766, 11283341, 15720617, 12788945, 23288883, 17885080, 19684242, 18971863, 16243908

Summary:
Supporting evidence for this pathway in Arabidopsis thaliana col: The expected taxonomic range of the pathway includes Arabidopsis thaliana col. Summary from MetaCyc: Proanthocyanidins are a class of polyphenols present in leaves, seeds, barks and fruits of many plants, where they provide protection against predation and pathogen attack [PMID 15720617]. They are flavonoid oligomers obtained by the condensation of two or more units of flavan-3-ols. Many proanthocyanidins are oligomers of catechin and (-)-epicatechin and their gallic acid esters. Natural procyanidins are highly diverse in size and composition, and the monomers are usually lined up by C-4/C-8 or C-4/C-6 linkages [PMID 12788945]. More complex polyphenols, made of the same polymeric building blocks, form the group of tannins. Initial studies of proanthocyanidin biosynthesis were done with "transparent testa" (tt) and "tannin deficient seed" (tds) mutants of Arabidopsis thaliana [PMID 12376625, 10677433, 11402179]. These mutants have a pale yellow seed coat due to lack of oxidized proanthocyanidin and their analysis revealed mutations in biosynthetic genes, transcription factors and transporters. In tea (Camellia sinensis) leaves flavan-3-ols make up to 30% of the total dry weight. A further 3% is composed of proanthocyanidins and their polymers [PMID 23288883]. Flavan-3-ol monomers are synthesized via two distinct branches of the general flavonoid pathway. Both branches proceed from leucoanthocyanidins, which are flavonols with hydroxy groups at positions 3 and 4. In one branch leucoanthocyanidins are reduced by EC 1.17.1.3 (LAR) directly to (2R,3S)-flavan-3-ols (also known as 2,3-trans-flavan-3-ols). In the other branch, leucoanthocyanidins are first oxidized by EC 1.14.20.4 (ANS) to anthocyanidins, which are then reduced by EC 1.3.1.77 (ANR) to (2R,3R)-flavan-3-ols (also known as 2,3-cis-flavan-3-ols). It should be noted that even though most flavan-3-ols fall into these two classes, some anthocyanin reductases were shown to possess intrinsic epimerase activity, and can generate (2S,3S)-flavan-3-ols and (2S,3R)-flavan-3-ols [PMID 19690377, 20030585]. LAR, ANS and ANR are soluble cytoplasmic enzymes [PMID 17885080]. Proanthocyanidin monomer formation and proanthocyanidin polymerization likely occur after transport into the vacuole [PMID 14675436, 16669768]. Since transporters appear to be dedicated to glycosylated forms of the flavan-3-ol monomer, it has been suggested that the monomeric units are glycosylated before being transported into the vacuole [PMID 19684242]. A glucosyltransferase specific for 2R,3R)-flavan-3-ols has been described [PMID 18772380, 23592226]. The actual mechanism of the condensation of monomers to form the proanthocyanidin polymer is still unclear [PMID 18971863], although the TT10 laccase-like polyphenol oxidase has been implicated in the oxidative polymerization of epicatechin and other flavonoids in Arabidopsis thaliana [PMID 16243908].
